Pathway figure: The flavonol biosynthetic pathway in tomato is illustrated, showing enzymatic steps and indicating tomato anthocyanin mutant names
Paper: Abscisic Acid-Induced Reactive Oxygen Species Are Modulated by Flavonols to Control Stomata Aperture. Justin M. Watkins, et al. Plant Physiol. 2017 Dec;175(4):1807-1825. PMC5717730, F1

Caption: The flavonol biosynthetic pathway in tomato is illustrated, showing enzymatic steps and indicating tomato anthocyanin mutant names. ANS, Anthocyanidin synthase; CHI, chalcone isomerase; CHS, chalcone synthase; DFR, dihydroflavonol reductase; F3H, flavanone 3‐hydroxylase; F3′H, flavonoid 3′‐hydroxylase; F3′5′H, flavonoid 3′,5′‐hydroxylase; FLS, flavonol synthase; OMT1, flavone 3′‐O‐methyltransferase 1. Tomato mutants are anthocyanin reduced (are) and anthocyanin without (aw). This figure is modified from .
